Reaction catalysed:
- 1D-myo-inositol 1,3,4,5,6-pentakisphosphate + ATP = 1D-myo-inositol hexakisphosphate + ADP + H(+)
Rhea reactions: 1D-myo-inositol 1,3,4,5,6-pentakisphosphate + ATP = 1D-myo-inositol hexakisphosphate + ADP + H(+) (RHEA:20313)
Cofactors recorded on its proteins: Zn(2+) (3)

Swiss-Prot proteins (19 in 19 organisms):
- Arabidopsis thaliana (Mouse-ear cress): IPK1 (Q93YN9)
- Candida albicans (strain SC5314 / ATCC MYA-2876) (Yeast): IPK1 (Q59KN8)
- Candida glabrata (strain ATCC 2001 / BCRC 20586 / JCM 3761 / NBRC 0622 / NRRL Y-65 / CBS 138) (Yeast) (Nakaseomyces glabratus): IPK1 (Q6FRN1)
- Cryptococcus deneoformans (strain B-3501A) (Cryptococcus neoformans var. neoformans serotype D): IPK1 (P0CO35)
- Cryptococcus deneoformans (strain JEC21 / ATCC MYA-565) (Cryptococcus neoformans var. neoformans serotype D): IPK1 (P0CO34)
- Danio rerio (Zebrafish) (Brachydanio rerio): ippk (Q4JL91)
- Debaryomyces hansenii (strain ATCC 36239 / CBS 767 / BCRC 21394 / JCM 1990 / NBRC 0083 / IGC 2968) (Yeast) (Torulaspora hansenii): IPK1 (Q6BHL8)
- Drosophila melanogaster (Fruit fly): Ipk1 (Q9W2Q7)
- Eremothecium gossypii (strain ATCC 10895 / CBS 109.51 / FGSC 9923 / NRRL Y-1056) (Yeast) (Ashbya gossypii): IPK1 (Q75EW5)
- Homo sapiens (Human): IPPK (Q9H8X2)
- Kluyveromyces lactis (strain ATCC 8585 / CBS 2359 / DSM 70799 / NBRC 1267 / NRRL Y-1140 / WM37) (Yeast) (Candida sphaerica): IPK1 (Q6CNG8)
- Mus musculus (Mouse): Ippk (Q6P1C1)
- Mycosarcoma maydis (Corn smut fungus) (Ustilago maydis): IPK1 (Q4P4C1)
- Oryza sativa subsp. indica (Rice): IPK1 (B8AVX5)
- Oryza sativa subsp. japonica (Rice): IPK1 (Q7XQZ6)
- Rattus norvegicus (Rat): Ippk (Q5PXE9)
- Saccharomyces cerevisiae (strain ATCC 204508 / S288c) (Baker's yeast): IPK1 (Q06667)
- Schizosaccharomyces pombe (strain 972 / ATCC 24843) (Fission yeast): ipk1 (Q9USK0)
- Yarrowia lipolytica (strain CLIB 122 / E 150) (Yeast) (Candida lipolytica): IPK1 (Q6C6Q7)

This is EC 2.7.1.158, inositol-pentakisphosphate 2-kinase.
Other names: inositol 1,3,4,5,6-pentakisphosphate 2-kinase; inositol polyphosphate kinase; Ins(1,3,4,5,6)P5 2-kinase; IP5 2-kinase
Class: Transferases (EC 2.-.-.-) > Transferring phosphorus-containing groups (EC 2.7.-.-) > Phosphotransferases with an alcohol group as acceptor (EC 2.7.1.-)
Comments:
- The enzyme can also use Ins(1,4,5,6)P4 and Ins(1,4,5)P3 as substrate.
- Inositol hexakisphosphate (phytate) accumulates in storage protein bodies during seed development and, when hydrolyzed, releases stored nutrients to the developing seedling before the plant is capable of absorbing nutrients from its environment.
